Pathway figure: BRAF-Mutated Non-Small Cell Lung Cancer: Current Treatment Status and Future Perspective
Paper: BRAF-Mutated Non-Small Cell Lung Cancer: Current Treatment Status and Future Perspective. Ningning Yan, et al. Front Oncol. 2022;12:863043. PMC9008712, F1

Caption: RAS/RAF/MEK/ERK signaling pathway. RTK, receptor tyrosine kinase; RAS, rat sarcoma; RAF, v-raf murine sarcoma viral oncogene; MEK, mitogen-activated protein kinase kinase; ERK, extracellular signal-regulated kinase.
